Ubb: innate immunity interactions
Curated in InnateDB. Organism: Mus musculus.

Stat4 interacts with Ubb (transcriptional regulation; Ubb dna). chromatin immunoprecipitation array, CD4-positive helper T cell, PMID 19710469